Albumin overload in tubular epithelial cells
Activation of the Nlrp3 inflammasome by mitochondrial reactive oxygen species: A novel mechanism of albumin-induced tubulointerstitial inflammation. Dan Liu, et al. Int J Biochem Cell Biol. ;57:7-19. PMC4414121, F9

The role of albumin overload in tubular epithelial cells. Under pathological conditions, albumin excessively filters over the capacity of reabsorption by proximal tubular cells. The albumin is endocytosed in the cytoplasm by megalin–cubilin receptors and induces MyD88-NF-κB signalling, which acts as a priming signal for Nlrp3, ASC and caspase-1 assembly. The priming process is associated with the NF-κB pathway, allowing Nlrp3 mRNA transcription and pro-cytokine preparation. Excessive albumin also leads to mitochondrial stress and ROS generation. Nlrp3 inflammasome activation by the detection of ROS release cleaves precursors of relative cytokines and secretes IL-1β and IL-18 to the interstitium for the subsequent inflammatory response.
